Reaction: NAD+ + 5beta-Pregnane-3alpha,21-diol-20-one <-> NADH + H+ + 5beta-Pregnane-21-ol-3,20-dione (SABIO-RK)

Mesocricetus auratus: 3alpha-hydroxysteroid dehydrogenase (A-specific) (EC 1.1.1.213). Source: Demonstration of 3 alpha(17 beta)-hydroxysteroid dehydrogenase distinct from 3 alpha-hydroxysteroid dehydrogenase in hamster liver (PMID 2317205).
  5beta-Pregnane-3alpha,21-diol-20-one + NAD+ => H+ + 5beta-Pregnane-21-ol-3,20-dione + NADH; tissue liver; rate law Michaelis-Menten; pH 7.5, 25 °C; concentration(5beta-Pregnane-3alpha,21-diol-20-one) 1.2e-06 to 1.24e-05 M, Km(5beta-Pregnane-3alpha,21-diol-20-one) 6.2e-06 M, concentration(NAD+) 0.002 M, kcat 0.3667 s^-1, kcat/Km(5beta-Pregnane-3alpha,21-diol-20-one) 6e+04 M^-1 s^-1
  NAD+ + 5beta-Pregnane-3alpha,21-diol-20-one => NADH + 5beta-Pregnane-21-ol-3,20-dione + H+; tissue liver; inhibited by Hexestrol; rate law Competitive inhibition; pH 7.5, 25 °C; Ki(Hexestrol) 1.1e-07 ± 1e-08 M, concentration(NAD+) 0.002 M, concentration(5beta-Pregnane-3alpha,21-diol-20-one) 8e-07 to 6.3e-06 M, concentration(Hexestrol) 0 to 7e-07 M
  NAD+ + 5beta-Pregnane-3alpha,21-diol-20-one => 5beta-Pregnane-21-ol-3,20-dione + NADH + H+; tissue liver; inhibited by 5beta-Androstane-3beta-ol-17-one; rate law Competitive inhibition; pH 7.5, 25 °C; concentration(NAD+) 0.002 M, Ki(5beta-Androstane-3beta-ol-17-one) 9.2e-07 ± 3.4e-07 M, concentration(5beta-Pregnane-3alpha,21-diol-20-one) 8e-07 to 6.3e-06 M, concentration(5beta-Androstane-3beta-ol-17-one) 0 to 3e-07 M
  NAD+ + 5beta-Pregnane-3alpha,21-diol-20-one => NADH + 5beta-Pregnane-21-ol-3,20-dione + H+; tissue liver; inhibited by Medroxyprogesterone acetate; rate law Competitive inhibition; pH 7.5, 25 °C; Ki(Medroxyprogesterone acetate) 5.3e-06 ± 2e-07 M, concentration(Medroxyprogesterone acetate) 0 to 2.5e-05 M, concentration(NAD+) 0.002 M, concentration(5beta-Pregnane-3alpha,21-diol-20-one) 8e-07 to 6.3e-06 M